Increase proliferation, Leydig cell leads to Hyperplasia, Leydig cell
Key event relationship 398, AOP-Wiki
Upstream event: Increase proliferation, Leydig cell
Downstream event: Hyperplasia, Leydig cell

Part of:
- PPARα activation leading to impaired fertility in adult male rodents (AOP 51)